Reaction: diphosphate (MNXM11) + desferrioxamine B (MNXM1364553) + 2 H(+) (MNXM1) + AMP (MNXM728294) + H2O (WATER) = N-hydroxy-N-acetylcadaverine (MNXM12397) + ATP (MNXM3) + 2 N-(3-carboxypropanoyl)-N-hydroxycadaverine (MNXM6341)
Mass and charge balanced.
Compounds:
- diphosphate (MNXM11; chebi:33019), HO7P2, charge -3, SMILES [H]OP(=O)([O-])OP(=O)([O-])[O-]
- desferrioxamine B (MNXM1364553; chebi:4356), C25H48N6O8, charge 0, SMILES CC(=O)N(O)CCCCCNC(=O)CCC(=O)N(O)CCCCCNC(=O)CCC(=O)N(O)CCCCCN
- H(+) (MNXM1; mnx:PROTON), H, charge 1, SMILES [H+]
- AMP (MNXM728294; chebi:456215), C10H12N5O7P, charge -2, SMILES NC1=NC=NC2=C1N=CN2[C@@H]1O[C@H](COP(=O)([O-])[O-])[C@@H](O)[C@H]1O
- H2O (WATER; mnx:WATER), H2O, charge 0, SMILES [H]O[H]
- N-hydroxy-N-acetylcadaverine (MNXM12397; metacycM:CPD-11959), C7H17N2O2, charge 1, SMILES CC(=O)N(O)CCCCC[NH3+]
- ATP (MNXM3; chebi:30616), C10H12N5O13P3, charge -4, SMILES NC1=NC=NC2=C1N=CN2[C@@H]1O[C@H](COP(=O)([O-])OP(=O)([O-])OP(=O)([O-])[O-])[C@@H](O)[C@H]1O
- N-(3-carboxypropanoyl)-N-hydroxycadaverine (MNXM6341; chebi:229778), C9H18N2O4, charge 0, SMILES [NH3+]CCCCCN(O)C(=O)CCC(=O)[O-]

The same reaction in each source database:
- MetaCyc: 2 N-hydroxy-N-succinylcadaverine + N-hydroxy-N-acetylcadaverine + ATP => H+ + desferrioxamine B + AMP + diphosphate + H2O
- ModelSEED: ATP + 2 3-[(5-aminopentyl)hydroxycarbamoyl] propanoate + N-(5-aminopentyl)-N-hydroxyacetamide = H2O + PPi + AMP + 2 H+ + Deferoxamine

Names: RXN-11001.c

Source identifiers: MetaCyc RXN-11001, ModelSEED rxn21301
MetaNetX MNXR116640
